MNXR180673: alpha-carotene hydroxylase (alpha-cryptoxanthin forming)

Reaction: H(+) (MNXM1) + (6'R)-beta,epsilon-carotene (MNXM731660) + O2 (MNXM735438) + NADPH (MNXM738702) = NADP(+) (MNXM5) + alpha-cryptoxanthin (MNXM735277) + H2O (WATER)
Mass and charge balanced.
Compounds:
- H(+) (MNXM1; mnx:PROTON), H, charge 1, SMILES [H+]
- (6'R)-beta,epsilon-carotene (MNXM731660; chebi:35147), C40H56, charge 0, SMILES CC1=CCCC(C)(C)[C@H]1/C=C/C(C)=C/C=C/C(C)=C/C=C/C=C(C)/C=C/C=C(C)/C=C/C1=C(C)CCCC1(C)C
- O2 (MNXM735438; chebi:15379), O2, charge 0, SMILES O=O
- NADPH (MNXM738702; chebi:57783), C21H26N7O17P3, charge -4, SMILES NC(=O)C1=CN([C@@H]2O[C@H](COP(=O)([O-])OP(=O)([O-])OC[C@H]3O[C@@H](N4C=NC5=C4N=CN=C5N)[C@H](OP(=O)([O-])[O-])[C@@H]3O)[C@@H](O)[C@H]2O)C=CC1
- NADP(+) (MNXM5; chebi:58349), C21H25N7O17P3, charge -3, SMILES NC(=O)C1=CC=C[N+]([C@@H]2O[C@H](COP(=O)([O-])OP(=O)([O-])OC[C@H]3O[C@@H](N4C=NC5=C4N=CN=C5N)[C@H](OP(=O)([O-])[O-])[C@@H]3O)[C@@H](O)[C@H]2O)=C1
- alpha-cryptoxanthin (MNXM735277; metacycM:CPD-7421), C40H56O, charge 0, SMILES CC1=C[C@@H](O)CC(C)(C)C1/C=C/C(C)=C/C=C/C(C)=C/C=C/C=C(C)/C=C/C=C(C)/C=C/C1=C(C)CCCC1(C)C
- H2O (WATER; mnx:WATER), H2O, charge 0, SMILES [H]O[H]

The same reaction in each source database:
- ModelSEED rxn34640 (alpha-carotene hydroxylase (alpha-cryptoxanthin forming); R_CHYA2): NADPH + O2 + H+ + alpha-Carotene = H2O + NADP + alpha-Cryptoxanthin
